FIP200, a key signaling node to coordinately regulate various cellular processes
FIP200, a key signaling node to coordinately regulate various cellular processes. Boyi Gan, et al. Cell Signal. ;20(5):787-794. PMC2278039, F2

FIP200 functions to regulate diverse cellular processes, including cell proliferation, cell spreading, cell migration, cell growth and cell survival. FIP200 suppresses cell proliferation by regulation of p53-p21, Cyclin D1, Rb1 and FAK pathways; FIP200 negatively regulates cell spreading and migration by its inhibition of FAK function; FIP200 promotes mTOR activation and cell growth through its interaction with TSC1-TSC2 complex; FIP200 positively regulates cell survival by its inhibition of Pyk2 activity and regulation of TNFα-JNK signaling cascade (see text for details).

Candidate Homo sapiens genes, from OCR of the figure and alias matching: TRAF2, RB1, TSC2, TSC1, CCND1, MTOR
